EC 1.1.1.184: carbonyl reductase (NADPH) (BRENDA) (part 4 of 14)

Substrates and products (continued):
- 4-methoxyacetophenone + NADPH -> (1S)-1-(4-methoxyphenyl)ethanol + (1R)-1-(4-methoxyphenyl)ethanol + NADP+ (product: wild-type, (R)-configuration of product with 57% enantiomeric excess, mutant Q245H, (S)-configuration with 79%, mutant Q245P, with 98%, mutant Q245L, with 96% enantiomeric excess, respectively); Sporidiobolus salmonicolor [Zhu 2008]
- 4-methoxybenzaldehyde + NADPH + H+ -> 4-methoxybenzyl alcohol + NADP+; Candida parapsilosis, Candida parapsilosis ATCC 7330 [Karanam 2019]
- 4-methylacetophenone + NADPH + H+ -> (1S)-1-(4-methylphenyl)ethanol + (1R)-1-(4-methylphenyl)ethanol + NADP+ (product: wild-type, (R)-configuration of product with 59% enantiomeric excess, mutant Q245H, (S)-configuration with 95%, mutant Q245P, with 96%, mutant Q245L, with 95% enantiomeric excess, respectively); Sporidiobolus salmonicolor [Zhu 2008]
- 4-methylbenzaldehyde + NADPH + H+ -> 4-methylbenzyl alcohol + NADP+; Candida parapsilosis [Karanam 2019]
- 4-nitroacetophenone + NADPH -> 1-(4-nitrophenyl)ethanol + NADP+ (native and recombinant enzymes, low activity); Sus scrofa [Shimada 2003]
- 4-nitroacetophenone + NADPH -> ?; Cavia porcellus, Sus scrofa, Homo sapiens, Oryctolagus cuniculus [Nakayama 1982, Matsuura 1988, Oritani 1992, Hara 1992, Usui 1984, Nakayama 1986, Inazu 1992, Imamura 1999]
- 4-nitrobenzaldehyde + NADPH + H+ -> 4-nitrobenzyl alcohol + NADP+; Gallus gallus, Candida parapsilosis, Candida parapsilosis ATCC 7330 [Fukuda 2015, Karanam 2019]
- 4-nitrobenzaldehyde + NADPH + H+ <=> 4-nitrobenzyl alcohol + NADP+; Sporidiobolus salmonicolor [Kita 1996]
- 4-nitrobenzaldehyde + NADPH -> 4-nitrobenzyl alcohol + NADP+; Homo sapiens, Sus scrofa, Cavia porcellus, Gallus gallus, Cricetulus griseus [Wermuth 1981, Oritani 1992, Usui 1984, Nishinaka 1993, Inazu 1992, Bohren 1994, Schieber 1992, Miura 2008, Miura 2009a]
- 4-nitrobenzaldehyde + NADPH -> 4-nitrobenzyl alcohol + NADP+ (artificial substrate); Drosophila melanogaster [Sgraja 2004]
- 4-nitrobenzaldehyde + NADPH -> 4-nitrobenzylalcohol + NADP+; Rhodotorula glutinis [Kizaki 2005]
- 4-nitrobenzaldehyde + NADPH -> 4-nitrobenzylalcohol + NADP+ (native and recombinant enzymes); Sus scrofa [Shimada 2003]
- 4-oxo-2-nonenal + NADPH + H+ -> ? + NADP+ (9% of the activity with 9,10-phenanthrenequinone); Homo sapiens [Moschini 2015]
- 4-oxonon-2-enal + NADPH + H+ -> 1-hydroxynon-2-en-4-one + NADP+; Homo sapiens [Maser 2006a]
- 4-oxonon-2-enal + NADPH + H+ -> 4-hydroxynon-2-enal + NADP+; Homo sapiens [Maser 2006a]
- 4-oxonon-2-enal + NADPH + H+ -> 4-oxononanal + 4-hydroxynon-2-enal + 1-hydroxynon-2-en-4-one + NADP+ (molecular modeling of substrate binding in the active site; product: product identification, 4-hydroxynon-2-enal is the major product); Homo sapiens [Doorn 2004]
- 4-oxonon-2-enal + NADPH + H+ -> 4-oxononanal + NADP+; Homo sapiens [Maser 2006a]
- 4-pregnen-3,20-dione + NADPH => ? (isozymes CHCR1-3); Cricetulus griseus [Terada 2003]
- 4-tert-butylacetophenone + NADPH + H+ -> (1S)-1-(4-tert-butylphenyl)ethanol + (1R)-1-(4-tert-butylphenyl)ethanol + NADP+ (product: wild-type, (R)-configuration of product with 31% enantiomeric excess, mutant Q245H, (S)-configuration with 96%, mutant Q245P, with 99%, mutant Q245L, with 99% enantiomeric excess, respectively); Sporidiobolus salmonicolor [Zhu 2008]
- 5-bromoisatin + NADPH -> ?; Candida macedoniensis [Kataoka 1992]
- 5alpha-androstan-17beta-ol-3-one + NADPH -> ?; Sus scrofa, Homo sapiens [Oritani 1992, Bohren 1994]
- 5alpha-androstan-17beta-ol-3-one + NADPH => ? (isozymes CHCR1-3); Cricetulus griseus [Terada 2003]
- 5alpha-androstane-17beta-ol-3-one + NADPH -> ? + NADP+; Cricetulus griseus, Homo sapiens, Rattus norvegicus [Miura 2009b]
- 5alpha-androstane-3,17-dione + NADPH -> ?; Sus scrofa, Gallus gallus [Oritani 1992, Nishinaka 1993]
- 5alpha-androstane-3,17-dione + NADPH -> ? (only enzyme forms CR2, CR8); Homo sapiens [Inazu 1992]
- 5alpha-androstane-3,17-dione + NADPH -> ? + NADP+; Cricetulus griseus, Homo sapiens, Rattus norvegicus [Miura 2009b]
- 5alpha-androstane-3,17-dione + NADPH => ? (isozymes CHCR1-3); Cricetulus griseus [Terada 2003]
- 5alpha-androstane-3alpha,17beta-diol + NADPH <=> ? (isozymes CHCR1-3); Cricetulus griseus [Terada 2003]
- 5alpha-dihydrotestosterone + NADPH -> ? (only enzyme form CR1); Gallus gallus [Nishinaka 1993]
- 5beta-androstan-17beta-ol-3-one + NADPH -> ?; Sus scrofa [Oritani 1992]
- 5beta-androstan-17beta-ol-3-one + NADPH -> ? (only enzyme forms CR2, CR8); Homo sapiens [Inazu 1992]
- 5beta-androstane-3,17-dione + NADPH -> ?; Sus scrofa [Oritani 1992]
- 5beta-androstane-3,17-dione + NADPH -> ? (only enzyme form CR1); Gallus gallus [Nishinaka 1993]
- 5beta-androstane-3,17-dione + NADPH => ? (isozymes CHCR1-3); Cricetulus griseus [Terada 2003]
- 5beta-dihydrotestosterone + NADPH -> ? (only enzyme form CR1); Gallus gallus [Nishinaka 1993]
- 5beta-pregnan-3alpha-ol-20-one + NADPH -> ? + NADP+; Cricetulus griseus, Homo sapiens [Miura 2009b]
- 5beta-pregnan-3beta-ol-20-one + NADPH <=> ? (isozymes CHCR1-3); Cricetulus griseus [Terada 2003]
- 6-(4-acetyl-5-fluoropyridin-3-yl)-3,4-dihydro-1,8-naphthyridine-1(2H)-carboxamide + NADPH + H+ -> 6-[5-fluoro-4-[(1R)-1-hydroxyethyl]pyridin-3-yl]-3,4-dihydro-1,8-naphthyridine-1(2H)-carboxamide + NADP+ (selective substrate of human carbonyl reductase 1); Homo sapiens [Ramsden 2018]
- 9,10-phenanthrenequinone + NADPH + H+ -> ? + NADP+; Homo sapiens, Aeropyrum pernix, Gallus gallus [Kassner 2008, Staab 2011, Hartmanova 2013, Fukuda 2016, Fukuda 2015, Moschini 2015]
- 9,10-phenanthrenequinone + NADPH -> ?; Homo sapiens, Gallus gallus, Sus scrofa [Wermuth 1981, Nishinaka 1993, Schieber 1992]
- 9,10-phenanthrenequinone + NADPH -> ? + NADP+; Homo sapiens [El-Hawari 2009]
- 9,10-phenanthrenequinone + NADPH -> ? + NADP+ (artificial substrate); Drosophila melanogaster [Sgraja 2004]
- 9,10-phenanthrenequinone + NADPH <=> ? + NADP+; Canis lupus familiaris [Endo 2007]
- 9,10-phenanthrenequinone + NADPH <=> ? + NADP+ (best substrate, recombinant enzyme); Sus scrofa [Usami 2003]
- 9,10-phenanthroline + NADPH + H+ -> ? (stereoselective reduction); Sus scrofa [Oginuma 2005]
- 9,10-phenantrenequinone + NADPH + H+ -> ?; Homo sapiens [Moschini 2017]
- 9-cis-retinal + NADPH + H+ -> 9-cis-retinol + NADP+; Canis lupus familiaris [Endo 2007]
- 9-cis-retinal + NADPH -> 9-cis-retinol + NADP+ (recombinant enzyme); Sus scrofa [Usami 2003]
- acenaphthenequinone + NADPH <=> ? + NADP+; Canis lupus familiaris [Endo 2007]
- acetaldehyde + NADPH + H+ -> ethanol + NADP+; Cavia porcellus [Nakayama 1982, Matsuura 1988]
- acetohexamide + NADPH + H+ -> ?; Rattus norvegicus [Imamura 2005]
- acetohexamide + NADPH -> ?; Oryctolagus cuniculus [Imamura 2003]
- acetone + NADPH + H+ -> 2-propanol + NADP+; Gallus gallus [Fukuda 2015]
- acetone + NADPH + H+ -> propan-2-ol + NADP+ (20.2% activity compared to ethyl 4-chloroacetoacetate); Bacillus subtilis, Bacillus subtilis 168 [Luo 2019]
- acetone + NADPH -> 2-propanol + NADP+; Rhodotorula glutinis [Kizaki 2005]
- acetone + NADPH -> propan-2-ol + NADP+; Cavia porcellus, Sus scrofa [Nakayama 1982, Oritani 1992]
- acetone + NADPH <=> propan-2-ol + NADP+; Cavia porcellus [Matsuura 1988]
- acetophenone + NADH + H+ -> (R)-1-phenylethan-1-ol + NAD+; Candida parapsilosis [Aggarwal 2018]
- acetophenone + NADPH + H+ -> (1S)-1-phenylethanol + (1R)-1-phenylethanol + NADP+ (product: wild-type, (R)-configuration of product with 42% enantiomeric excess, mutant Q245H, (S)-configuration with 78%, mutant Q245P, with 64%, mutant Q245L, with 82% enantiomeric excess, respectively); Sporidiobolus salmonicolor [Zhu 2008]
- acetophenone + NADPH + H+ -> (1S)-1-phenylethanol + NADP+; Bacillus subtilis [Luo 2019]
- acetophenone + NADPH + H+ -> (R)-1-phenylethan-1-ol + NADP+ (88.5% conversion, 35% R-enantiomeric excess); Candida parapsilosis [Aggarwal 2018]
- adrenochrome + NADPH + H+ -> ? (stereoselective reduction); Sus scrofa [Oginuma 2005]
- all-trans-retinal + NADPH + H+ -> all-trans-retinol + NADP+ (recombinant enzyme); Sus scrofa [Usami 2003]
- all-trans-retinal + NADPH + H+ <=> all-trans-retinol + NADP+; Canis lupus familiaris [Endo 2007]
- all-trans-retinol + NADP+ <=> all-trans-retinal + NADPH; Canis lupus familiaris [Endo 2007]
- alpha-acetoxyacetophenone + NADPH + H+ -> ?; Saccharomyces cerevisiae [Ema 2006]
- alpha-bromoacetophenone + NADPH + H+ -> ? + NADP+; Starmerella magnoliae [Hu 2020]
- alpha-chloroacetophenone + NADPH + H+ -> ? + NADP+ (40.6% activity compared to ethyl 4-chloroacetoacetate); Bacillus subtilis [Luo 2019]
- alpha-naphthoquinone + NADPH -> ?; Candida macedoniensis [Kataoka 1992]
- alpha-tocopherolquinone + NADPH -> ?; Homo sapiens [Wermuth 1981]
- befunolol + NADPH -> ?; Oryctolagus cuniculus [Imamura 2003]
- benzalacetone + NADPH -> ?; Cavia porcellus [Nakayama 1982]
- benzaldehyde + NADH + H+ -> benzyl alcohol + NAD+; Candida parapsilosis, Candida parapsilosis ATCC 7330 [Aggarwal 2018]
- benzaldehyde + NADPH + H+ -> benzyl alcohol + NADP+; Kluyveromyces marxianus, Kluyveromyces marxianus DMB1, Candida parapsilosis, Candida parapsilosis ATCC 7330 [Akita 2015, Aggarwal 2018]
- benzaldehyde + NADPH + H+ -> benzyl alcohol + NADP+ (43% of the activity with ethyl 2-methyl-3-oxobutanoate); Thermotoga maritima, Thermotoga maritima DSM 3109, Thermotoga maritima MSB8 / DSM 3109 / ATCC 43589 [Ma 2013]
- benzaldehyde + NADPH + H+ -> benzyl alcohol + NADP+ (highest activity); Candida parapsilosis, Candida parapsilosis ATCC 7330 [Karanam 2019]
- benzaldehyde + NADPH + H+ -> benzylalcohol + NADP+; Sporidiobolus salmonicolor [Kamitori 2005]
- benzaldehyde + NADPH -> benzyl alcohol + NADP+; Sus scrofa, Cavia porcellus [Oritani 1992, Usui 1984]
- benzaldehyde + NADPH -> benzylalcohol + NADP+; Rhodotorula glutinis [Kizaki 2005]
- benzil + NADPH -> ? + NADP+ (recombinant enzyme); Sus scrofa [Usami 2003]
- benzoylformic acid ethyl ester + NADPH <=> ? + NADP+; Canis lupus familiaris [Endo 2007]
- benzoylpyridine + NADPH + H+ <=> ?; Homo sapiens [Bohren 1994]
- bupropion + NADPH + H+ -> erythrohydrobupropion + NADP+ (product: in liver cytosol, antidepressant bupropion is reduced to erythrohydrobupropion and threohydrobupropion); Homo sapiens [Molnari 2012]
- bupropion + NADPH + H+ -> threohydrobupropion + NADP+ (product: in liver cytosol, antidepressant bupropion is reduced to erythrohydrobupropion and threohydrobupropion); Homo sapiens [Molnari 2012]
- butyrophenone + NADPH + H+ -> (1S)-1-phenylbutan-1-ol + NADP+ (product: over 90% chiral purity of the alcohol product); Sporidiobolus salmonicolor [Zhu 2006b]
- butyrophenone + NADPH -> 1-phenylbutan-1-ol + NADP+; Sus scrofa [Imamura 2007]
- camphorquinone + NADPH + H+ -> ?; Sporidiobolus salmonicolor [Kamitori 2005]
- camphorquinone + NADPH + H+ -> camphorquinol + NADP+; Sus scrofa [Oritani 1992]
- camphorquinone + NADPH -> ? + NADP+; Rhodotorula glutinis [Kizaki 2005]
- carnitine + NADPH + H+ -> ?; Saccharomyces cerevisiae [Ema 2006]
- chloromethyl 3-oxobutyrate + NADPH + H+ -> chloromethyl (S)-3-hydroxybutyrate + NADP+ (product: 97% purity of the S-enantiomer); Sporidiobolus salmonicolor [Zhu 2006c]
- cinnamaldehyde + NADH + H+ -> ? + NAD+; Candida parapsilosis [Aggarwal 2018]
- cinnamaldehyde + NADPH + H+ -> ? + NADP+; Candida parapsilosis [Aggarwal 2018]
- crotonaldehyde + NADPH -> 2-buten-1-ol + NADP+; Cavia porcellus [Nakayama 1982]
- cycloheptanone + NADPH + H+ -> cycloheptanol + NADP+; Methanobacterium palustre [Bleicher 1991]
- cyclohex-2-en-1-ol + NADPH -> cyclohex-2-en-1-one + NADP+; Mus musculus [Nakanishi 1997, Nakanishi 1996]
- cyclohexanol + NADP+ <=> cyclohexanone + NADPH + H+; Methanobacterium palustre, Methanobacterium palustre DSM 3108 [Bleicher 1991]
- cyclohexanone + NADPH -> cyclohexanol + NADP+; Sus scrofa, Gallus gallus [Oritani 1992, Nishinaka 1993]
- cyclopentanol + NADP+ <=> cyclopentanone + NADPH + H+; Methanobacterium palustre [Bleicher 1991]
- cyclopentanone + NADPH -> cyclopentanol + NADP+ (low activity); Rhodotorula glutinis [Kizaki 2005]
- D-xylose + NADPH => ? + NADP+ (very low activity); Cylindrocarpon sclerotigenum [Saratani 2003]
- daunorubicin + NADPH + H+ -> daunorubicinol + NADP+; Homo sapiens, Canis lupus familiaris [Bains 2009, Gonzalez-Covarrubias 2008, Hartmanova 2013, Ferguson 2015]
- daunorubicin + NADPH + H+ -> daunorubicinol + NADP+ (an anthracyclin, formation of a 13-hydroxy-anthracyclin); Homo sapiens [Slupe 2005]
- daunorubicin + NADPH -> ?; Homo sapiens, Oryctolagus cuniculus [Wermuth 1981, Bohren 1994, Imamura 2003]
- daunorubicin + NADPH -> daunorubicinol + NADP+; Homo sapiens [Carlquist 2008, Gonzalez-Covarrubias 2007]
- daunorubicin + NADPH => ? (isozymes CHCR1-3); Cricetulus griseus [Terada 2003]
- decanal + NADPH -> decanol + NADP+; Sus scrofa [Oritani 1992]
- DELTA4-androstan-17beta-ol-3-one + NADPH <=> ? (isozymes CHCR1-3); Cricetulus griseus [Terada 2003]
- diacetyl + NADPH + H+ -> (3S)-acetoin + NADP+ (product: no synthesis of (2S,3S)-2,3-butanediol); Gluconobacter oxydans, Gluconobacter oxydans DSM 2003 [Gao 2013]
- diacetyl + NADPH + H+ -> acetoin + NADP+; Methanobacterium palustre, Methanobacterium palustre DSM 3108 [Bleicher 1991]
- diacetyl + NADPH + H+ <=> acetoin + NADP+; Starmerella magnoliae [Wada 1998]
- diacetyl + NADPH -> ?; Cavia porcellus [Usui 1984]
- diacetyl + NADPH -> ? + NADP+ (low activity); Rhodotorula glutinis [Kizaki 2005]
- diacetyl + NADPH -> ? + NADP+ (recombinant enzyme); Sus scrofa [Usami 2003]
- dihydrokawain + NADPH + H+ -> ?; Saccharomyces cerevisiae [Ema 2006]
- dihydroxyacetone + NADPH + H+ -> ? + NADP+; Neurospora crassa [Richter 2011]
- dihydroxyacetone + NADPH + H+ -> glycerol + NADP+; Neurospora crassa, Neurospora crassa DSM 894 [Richter 2011]
- doxorubicin + NADPH + H+ -> doxorubicinol + NADP+; Homo sapiens, Mus musculus [Bains 2009, Gonzalez-Covarrubias 2008, Breysse 2020, Kandeel 2019]
- doxorubicin + NADPH + H+ -> doxorubicinol + NADP+ (CBR1 is a predominant hepatic doxorubicin reductase); Homo sapiens [Kassner 2008]
- doxorubicin + NADPH + H+ -> doxorubicinol + NADP+ (an anthracyclin, formation of a 13-hydroxy-anthracyclin); Homo sapiens [Slupe 2005]
- doxorubicin + NADPH -> doxorubicinol + NADP+; Homo sapiens [Carlquist 2008]
- duroquinone + NADPH -> ?; Homo sapiens [Wermuth 1981]
- estrone + NADPH + H+ -> estradiol + NADP+; Gallus gallus [Fukuda 2015]
- ethyl 2-chloro-3-oxobutanoate + NADPH + H+ -> (S)-ethyl 2-chloro-3-hydroxybutanoate + NADP+ (135.7% of the activity with ethyl 4-chloro-3-oxobutanoate); Scheffersomyces stipitis [Ye 2009b]
- ethyl 2-chloro-3-oxobutanoate + NADPH + H+ -> ? + NADP+; Neurospora crassa [Richter 2011]
- ethyl 2-chloro-3-oxobutanoate + NADPH + H+ -> ethyl 2-chloro-3-hydroxybutanoate + NADP+; Rhodotorula glutinis [Kizaki 2005]
- ethyl 2-chloro-3-oxobutanoate + NADPH + H+ -> ethyl-2-chloro-3-hydroxybutanoate + NADP+; Starmerella magnoliae [Wada 1998]
- ethyl 2-ketopantothenate + NADPH -> ?; Candida macedoniensis [Kataoka 1992]
- ethyl 2-methyl-3-oxobutanoate + NADPH + H+ -> ethyl 3-hydroxy-2-methylbutanoate + NADP+; Thermotoga maritima [Ma 2013]
- ethyl 2-methylacetoacetate + NADPH + H+ -> ? + NADP+; Thermotoga maritima [Ma 2013]
- ethyl 2-oxo-3-phenylpropanoate + NADPH + H+ -> ethyl 2-hydroxy-3-phenylpropanoate + NADP+ (128% of the activity with ethyl 2-methyl-3-oxobutanoate); Thermotoga maritima [Ma 2013]
- ethyl 2-oxo-3-phenylpyruvate + NADPH + H+ -> ethyl 2-hydroxy-3-phenylpyruvate + NADP+ (97.7% of the activity with ethyl 2-oxo-4-phenylbutanoate); Pichia kudriavzevii, Pichia kudriavzevii SW 2026 [Li 2010]
- ethyl 2-oxo-4-phenylbutanoate + NADPH + H+ -> ? + NADP+; Neurospora crassa [Richter 2011]
- ethyl 2-oxo-4-phenylbutanoate + NADPH + H+ -> ethyl (2S)-2-hydroxy-4-phenylbutanoate + NADP+ (576% of the activity with 2-chloroacetophenone; product: 100% conversion, 85.7% enantiomeric excess); Bacillus sp. (in: Bacteria), Bacillus sp. (in: Bacteria) ECU0013 [Ni 2011]
- ethyl 2-oxo-4-phenylbutanoate + NADPH + H+ -> ethyl (R)-2-hydroxy-4-phenylbutanoate + NADP+; Pichia kudriavzevii, Pichia kudriavzevii SW 2026 [Li 2010]
- ethyl 2-oxo-4-phenylbutyrate + NADPH + H+ -> ? + NADP+; Thermotoga maritima [Ma 2013]
- ethyl 2-oxo-4-phenylbutyrate + NADPH + H+ -> ethyl 2-hydroxy-4-phenylbutyrate + NADP+; Thermotoga maritima, Thermotoga maritima DSM 3109 [Hou 2015]
- ethyl 2-oxobutanoate + NADPH + H+ <=> ethyl 2-hydroxybutanoate + NADP+ (16% activity compared to ethyl 4-chloro-3-oxobutanoate); Starmerella magnoliae [Wada 1998]
- ethyl 2-oxophenylacetate + NADPH + H+ -> ? + NADP+; Neurospora crassa [Richter 2011]
- ethyl 2-oxopropanoate + NADPH + H+ -> ethyl 2-hydroxypropanoate + NADP+ (41% of the activity with ethyl 2-methyl-3-oxobutanoate); Thermotoga maritima [Ma 2013]
- ethyl 3,3-dimethyl-2-oxobutanoate + NADPH + H+ -> ethyl 3,3-dimethyl-2-hydroxybutanoate + NADP+ (reduction of the sterically bulky ketone to the corresponding alcohol with excellent optical purity); Sporidiobolus salmonicolor [Zhu 2006c]
- ethyl 3,3-dimethyl-2-oxobutyrate + NADPH + H+ -> (S)-ethyl 3,3-dimethyl-2-hydroxybutyrate + NADP+ (stereoselective reaction; product: over 90% chiral purity of the alcohol product); Sporidiobolus salmonicolor [Zhu 2006b]
- ethyl 3-methyl-2-oxobutanoate + NADPH + H+ -> ? + NADP+; Neurospora crassa [Richter 2011]
- ethyl 3-methyl-2-oxobutanoate + NADPH + H+ -> ethyl (2R)-2-hydroxy-3-methylbutanoate + NADP+ (product: 95% conversion, 98.3% enantiomeric excess); Neurospora crassa [Richter 2011]
- ethyl 3-oxo-3-phenylpropionate + NADPH + H+ -> ? + NADP+; Neurospora crassa [Richter 2011]
- ethyl 3-oxobutanoate + NADPH + H+ -> ? + NADP+; Neurospora crassa [Richter 2011]
- ethyl 3-oxobutanoate + NADPH + H+ -> ethyl (3S)-3-hydroxybutanoate + NADP+ (145% of the activity with 2-chloroacetophenone; product: 100% conversion, 99% enantiomeric excess); Bacillus sp. (in: Bacteria), Bacillus sp. (in: Bacteria) ECU0013 [Ni 2011]
- ethyl 3-oxobutanoate + NADPH + H+ -> ethyl 3-hydroxybutanoate + NADP+ (25.2% of the activity with ethyl 4-chloro-3-oxobutanoate); Scheffersomyces stipitis [Ye 2009b]
- ethyl 3-oxobutanoate + NADPH -> ethyl 3-hydroxybutanoate + NADP+; Starmerella magnoliae [Wada 1998]
- ethyl 3-oxobutyrate + NADPH + H+ -> ethyl (R,S)-3-hydroxybutyrate + NADP+ (product: 61% S-enantiomer); Sporidiobolus salmonicolor [Zhu 2006c]
- ethyl 3-oxopentanoate + NADPH + H+ -> ethyl (R,S)-3-hydroxypentanoate + NADP+ (product: 61% S-enantiomer); Sporidiobolus salmonicolor [Zhu 2006c]
- ethyl 3-oxopentanoate + NADPH + H+ -> ethyl (S)-3-hydroxypentanoate + NADP+ (product: 99% conversion, 99% enantiomeric excess); Komagataella pastoris [Li 2013]
- ethyl 4,4,4-trifluoro-3-oxobutanoate + NADPH + H+ -> ? + NADP+; Neurospora crassa [Richter 2011]
- ethyl 4,4,4-trifluoro-3-oxobutanoate + NADPH + H+ -> ethyl (3R)-4,4,4-trifluoro-3-hydroxybutanoate + NADP+ (74% of the activity with 2-chloroacetophenone; product: 100% conversion, 99% enantiomeric excess); Bacillus sp. (in: Bacteria) [Ni 2011]
- ethyl 4,4,4-trifluoro-3-oxobutanoate + NADPH + H+ -> ethyl (3S)-4,4,4-trifluoro-3-hydroxybutyrate + NADP+ (product: 90% purity of the S-enantiomer); Sporidiobolus salmonicolor [Zhu 2006c]
- ethyl 4,4-dimethyl-3-oxopentanoate + NADPH + H+ -> ethyl 4,4-dimethyl-3-hydroxypentanoate + NADP+ (reduction of the sterically bulky ketone to the corresponding alcohol with excellent optical purity); Sporidiobolus salmonicolor [Zhu 2006c]
- ethyl 4-chloro-3-oxobutanoate + NAD(P)H + H+ -> ethyl (S)-4-chloro-3-hydroxybutanoate + NAD(P)+ (stereospecific reaction, formation of a hydrophobic channel induced by NADPH binding, structure overview; product: optically pure (S)-enantiomer); Sporidiobolus salmonicolor [Kamitori 2005]
- ethyl 4-chloro-3-oxobutanoate + NAD(P)H + H+ -> ethyl (S)-4-chloro-3-hydroxybutanoate + NAD(P)+ (stereospecific reaction; product: optically pure (S)-enantiomer); Starmerella magnoliae, Starmerella magnoliae AKU4643 [Morikawa 2005]
- ethyl 4-chloro-3-oxobutanoate + NADPH + H+ -> (S)-ethyl 4-chloro-3-hydroxybutanoate + NADP+; Scheffersomyces stipitis [Ye 2009b]
- ethyl 4-chloro-3-oxobutanoate + NADPH + H+ -> ethyl (3R)-4-chloro-3-hydroxybutanoate + NADP+ (8776% of the activity with 2-chloroacetophenone; product: 100% conversion, 62% enantiomeric excess); Bacillus sp. (in: Bacteria) [Ni 2011]
- ethyl 4-chloro-3-oxobutanoate + NADPH + H+ -> ethyl (3S)-4-chloro-3-hydroxybutanoate + NADP+; Aeropyrum pernix [Fukuda 2016]

References:
[Wermuth 1981] Wermuth, B. Purification and properties of an NADPH-dependent carbonyl reductase from human brain. Relationship to prostaglandin 9-ketoreductase and xenobiotic ketone reductase (1981), J. Biol. Chem., 256, 1206-1213.
[Nakayama 1982] Nakayama, T.; Hara, A.; Sawada, H. Purification and characterization of a novel pyrazole-sensitive carbonyl reductase in guinea pig lung (1982), Arch. Biochem. Biophys., 217, 564-573.
[Matsuura 1988] Matsuura, K.; Nakayama, T.; Nakagawa, M.; Hara, A.; Sawada, H. Kinetic mechanism of pulmonary carbonyl reductase (1988), Biochem. J., 252, 17-22.
[Oritani 1992] Oritani, H.; Deyashiki, Y.; Nakayama, T.; Hara, A.; Sawada, H.; Matsuura, K.; Bunai, Y.; Ohya, I. Purification and characterization of pig lung carbonyl reductase (1992), Arch. Biochem. Biophys., 292, 539-547.
[Hara 1992] Hara, A.; Oritani, H.; Deyashiki, Y.; Nakayama, T.; Sawada, H. Activation of carbonyl reductase from pig lung by fatty acids (1992), Arch. Biochem. Biophys., 292, 548-554.
[Usui 1984] Usui, S.; Hara, A.; Nakayama, T.; Sawada, H. Purification and characterization of two forms of microsomal carbonyl reductase in guinea pig liver (1984), Biochem. J., 223, 697-705.
[Nakayama 1986] Nakayama, T.; Yashiro, K.; Inoue, Y.; Matsuura, K.; Ichikawa, H.; Hara, A.; Sawada, H. Characterization of pulmonary carbonyl reductase of mouse and guinea pig (1986), Biochim. Biophys. Acta, 882, 220-227.
[Nakanishi 1997] Nakanishi, M.; Matsuura, K.; Kaibe, H.; Tanaka, N.; Nonaka, T.; Mitsui, Y.; Hara, A. Switch of coenzyme specificity of mouse lung carbonyl reductase by substitution of threonine 38 with aspartic acid (1997), J. Biol. Chem., 272, 2218-2222.
[Nishinaka 1993] Nishinaka, T.; Kinoshita, Y.; Terada, N.; Terada, T.; Mizoguchi, T.; Nishihara, T. Characterization of multiple forms of carbonyl reductase from chicken liver (1993), Enzyme, 46, 221-228.
[Inazu 1992] Inazu, N.; Ruepp, B.; Wirth, H.; Wermuth, B. Carbonyl reductase from human testis: purification and comparison with carbonyl reductase from human brain and rat testis (1992), Biochim. Biophys. Acta, 1116, 50-56.
[Kataoka 1992] Kataoka, M.; Doi, Y.; Sim, T.S.; Shimizu, S.; Yamada, H. A novel NADPH-dependent carbonyl reductase of Candida macedoniensis: purification and characterization (1992), Arch. Biochem. Biophys., 294, 469-474.
[Nakanishi 1996] Nakanishi, M.; Kakumoto, M.; Matsuura, K.; Deyashiki, Y.; Tanaka, N.; Nonaka, T.; Mitsui, Y.; Hara, A. Involvement of two basic residues (Lys-17 and Arg-39) of mouse lung carbonyl reductase in NADP(H)-binding and fatty acid activation: site-directed mutagenesis and kinetic analyses (1996), J. Biochem., 120, 257-263.
[Imamura 1999] Imamura, Y.; Migita, T.; Otagiri, M.; Choshi, T.; Hibino, S. Purification and catalytic properties of a tetrameric carbonyl reductase from rabbit heart (1999), J. Biochem., 125, 41-47.
[Kita 1996] Kita, K.; Matsuzaki, K.; Hashimoto, T.; Yanase, H.; Kato, N.; Chung, M.C.; Kataoka, M.; Shimizu, S. Cloning of the aldehyde reductase gene from a red yeast, Sporobolomyces salmonicolor, and characterization of the gene and its product (1996), Appl. Environ. Microbiol., 62, 2303-2310.
[Bohren 1994] Bohren, K.M.; Wermuth, B.; Harrison, D.; Ringe, D.; Petsko, G.A.; Gabbay, K.H. Expression, crystallization and preliminary crystallographic analysis of human carbonyl reductase (1994), J. Mol. Biol., 244, 659-664.
[Wada 1998] Wada, M.; Kataoka, M.; Kawabata, H.; Yasohara, Y.; Kizaki, N.; Hasegawa, J.; Shimizu, S. Purification and characterization of NADPH-dependent carbonyl reductase, involved in stereoselective reduction of ethyl 4-chloro-3-oxobutanoate, from Candida magnoliae (1998), Biosci. Biotechnol. Biochem., 62, 280-285.
[Schieber 1992] Schieber, A.; Frank, R.W.; Ghisla, S. Purification and properties of prostaglandin 9-ketoreductase from pig and human kidney. Identity with human carbonyl reductase (1992), Eur. J. Biochem., 206, 491-502.
[Doorn 2004] Doorn, J.A.; Maser, E.; Blum, A.; Claffey, D.J.; Petersen, D.R. Human carbonyl reductase catalyzes reduction of 4-oxonon-2-enal (2004), Biochemistry, 43, 13106-13114.
[Saratani 2003] Saratani, Y.; Uheda, E.; Yamamoto, H.; Nishimura, A.; Yoshizako, F. Purification and properties of a carbonyl reductase involved in stereoselective reduction of ethyl 4-chloro-3-oxobutanoate from Cylindrocarpon sclerotigenum IFO 31855 (2003), Biosci. Biotechnol. Biochem., 67, 1417-1420.
[Kizaki 2005] Kizaki, N.; Sawa, I.; Yano, M.; Yasohara, Y.; Hasegawa, J. Purification and characterization of a yeast carbonyl reductase for synthesis of optically active (R)-styrene oxide derivatives (2005), Biosci. Biotechnol. Biochem., 69, 79-86.
[Usami 2003] Usami, N.; Ishikura, S.; Abe, H.; Nagano, M.; Uebuchi, M.; Kuniyasu, A.; Otagiri, M.; Nakayama, H.; Imamura, Y.; Hara, A. Cloning, expression and tissue distribution of a tetrameric form of pig carbonyl reductase (2003), Chem. Biol. Interact., 143-144, 353-361.
[Terada 2003] Terada, T.; Sugihara, Y.; Nakamura, K.; Mizobuchi, H.; Maeda, M. Further characterization of chinese hamster carbonyl reductases (CHCRs) (2003), Chem. Biol. Interact., 143-144, 373-381.
[Imamura 2003] Imamura, Y.; Koga, T.; Shimada, H.; Otagiri, M. Inactivation of rabbit liver carbonyl reductase by phenylglyoxal and 2,3,4-trinitrobenzenesulfonate sodium (2003), J. Enzyme Inhib. Med. Chem., 18, 35-39.
[Sgraja 2004] Sgraja, T.; Ulschmid, J.; Becker, K.; Schneuwly, S.; Klebe, G.; Reuter, K.; Heine, A. Structural insights into the neuroprotective-acting carbonyl reductase Sniffer of Drosophila melanogaster (2004), J. Mol. Biol., 342, 1613-1624.
[Shimada 2003] Shimada, H.; Fujiki, S.; Oginuma, M.; Asakawa, M.; Okawara, T.; Kato, K.; Yamamura, S.; Akita, H.; Hara, A.; Imamura, Y. Stereoselective reduction of 4-benzoylpyridine by recombinant pig heart carbonyl reductase (2003), J. Mol. Catal. B, 23, 29-35.
[Maser 2006a] Maser, E. Neuroprotective role for carbonyl reductase? (2006), Biochem. Biophys. Res. Commun., 340, 1019-1022.
[Imamura 2005] Imamura, Y.; Shimada, H. Differential pharmacokinetics of acetohexamide in male Wistar-Imamichi and Sprague-Dawley rats: role of microsomal carbonyl reductase (2005), Biol. Pharm. Bull., 28, 185-187.
[Morikawa 2005] Morikawa, S.; Nakai, T.; Yasohara, Y.; Nanba, H.; Kizaki, N.; Hasegawa, J. Highly active mutants of carbonyl reductase S1 with inverted coenzyme specificity and production of optically active alcohols (2005), Biosci. Biotechnol. Biochem., 69, 544-552.
[Slupe 2005] Slupe, A.; Williams, B.; Larson, C.; Lee, L.M.; Primbs, T.; Bruesch, A.J.; Bjorklund, C.; Warner, D.L.; Peloquin, J.; Shadle, S.E.; Gambliel, H.A.; Cusack, B.J.; Olson, R.D.; Charlier, H.A. Reduction of 13-deoxydoxorubicin and daunorubicinol anthraquinones by human carbonyl reductase (2005), Cardiovasc. Toxicol., 5, 365-376.
[Oginuma 2005] Oginuma, M.; Shimada, H.; Imamura, Y. Involvement of carbonyl reductase in superoxide formation through redox cycling of adrenochrome and 9,10-phenanthrenequinone in pig heart (2005), Chem. Biol. Interact., 155, 148-154.
[Kamitori 2005] Kamitori, S.; Iguchi, A.; Ohtaki, A.; Yamada, M.; Kita, K. X-ray structures of NADPH-dependent carbonyl reductase from Sporobolomyces salmonicolor provide insights into stereoselective reductions of carbonyl compounds (2005), J. Mol. Biol., 352, 551-558.
[Zhu 2006b] Zhu, D.; Hua, L. Enantioselective enzymatic reductions of sterically bulky aryl alkyl ketones catalyzed by a NADPH-dependent carbonyl reductase (2006), J. Org. Chem., 71, 9484-9486.
[Zhu 2006c] Zhu, D.; Yang, Y.; Buynak, J.D.; Hua, L. Stereoselective ketone reduction by a carbonyl reductase from Sporobolomyces salmonicolor. Substrate specificity, enantioselectivity and enzyme-substrate docking studies (2006), Org. Biomol. Chem., 4, 2690-2695.
[Ema 2006] Ema, T.; Yagasaki, H.; Okita, N.; Takeda, M.; Sakai, T. Asymmetric reduction of ketones using recombinant E. coli cells that produce a versatile carbonyl reductase with high enantioselectivity and broad substrate specificity (2006), Tetrahedron, 62, 6143-6149.
[Endo 2007] Endo, S.; Matsunaga, T.; Nagano, M.; Abe, H.; Ishikura, S.; Imamura, Y.; Hara, A. Characterization of an oligomeric carbonyl reductase of dog liver: its identity with peroxisomal tetrameric carbonyl reductase (2007), Biol. Pharm. Bull., 30, 1787-1791.
[Carlquist 2008] Carlquist, M.; Frejd, T.; Gorwa-Grauslund, M.F. Flavonoids as inhibitors of human carbonyl reductase 1 (2008), Chem. Biol. Interact., 174, 98-108.
[Gonzalez-Covarrubias 2007] Gonzalez-Covarrubias, V.; Ghosh, D.; Lakhman, S.S.; Pendyala, L.; Blanco, J.G. A functional genetic polymorphism on human carbonyl reductase 1 (CBR1 V88I) impacts on catalytic activity and NADPH binding affinity (2007), Drug Metab. Dispos., 35, 973-980.
[Imamura 2007] Imamura, Y.; Narumi, R.; Shimada, H. Inhibition of carbonyl reductase activity in pig heart by alkyl phenyl ketones (2007), J. Enzyme Inhib. Med. Chem., 22, 105-109.
[Miura 2008] Miura, T.; Nishinaka, T.; Terada, T. Different functions between human monomeric carbonyl reductase 3 and carbonyl reductase 1 (2008), Mol. Cell. Biochem., 315, 113-121.
[Zhu 2008] Zhu, D.; Yang, Y.; Majkowicz, S.; Pan, T.H.; Kantardjieff, K.; Hua, L. Inverting the enantioselectivity of a carbonyl reductase via substrate-enzyme docking-guided point mutation (2008), Org. Lett., 10, 525-528.
[Miura 2009a] Miura, T.; Nishinaka, T.; Takama, M.; Murakami, M.; Terada, T. Chinese hamster monomeric carbonyl reductases of the short-chain dehydrogenase/reductase superfamily (2009), Chem. Biol. Interact., 178, 110-116.
[Miura 2009b] Miura, T.; Itoh, Y.; Takada, M.; Tsutsui, H.; Yukimura, T.; Nishinaka, T.; Terada, T. Investigation of the role of the amino acid residue at position 230 for catalysis in monomeric carbonyl reductase 3 (2009), Chem. Biol. Interact., 178, 211-214.
[El-Hawari 2009] El-Hawari, Y.; Favia, A.D.; Pilka, E.S.; Kisiela, M.; Oppermann, U.; Martin, H.J.; Maser, E. Analysis of the substrate-binding site of human carbonyl reductases CBR1 and CBR3 by site-directed mutagenesis (2009), Chem. Biol. Interact., 178, 234-241.
[Kassner 2008] Kassner, N.; Huse, K.; Martin, H.J.; Goedtel-Armbrust, U.; Metzger, A.; Meineke, I.; Brockmoeller, J.; Klein, K.; Zanger, U.M.; Maser, E.; Wojnowski, L. Carbonyl reductase 1 is a predominant doxorubicin reductase in the human liver (2008), Drug Metab. Dispos., 36, 2113-2120.
[Bains 2009] Bains, O.S.; Karkling, M.J.; Grigliatti, T.A.; Reid, R.E.; Riggs, K.W. Two nonsynonymous single nucleotide polymorphisms of human carbonyl reductase 1 demonstrate reduced in vitro metabolism of daunorubicin and doxorubicin (2009), Drug Metab. Dispos., 37, 1107-1114.
[Gonzalez-Covarrubias 2008] Gonzalez-Covarrubias, V.; Kalabus, J.L.; Blanco, J.G. Inhibition of polymorphic human carbonyl reductase 1 (CBR1) by the cardioprotectant flavonoid 7-monohydroxyethyl rutoside (monoHER) (2008), Pharm. Res., 25, 1730-1734.
[Ye 2009b] Ye, Q.; Yan, M.; Yao, Z.; Xu, L.; Cao, H.; Li, Z.; Chen, Y.; Li, S.; Bai, J.; Xiong, J.; Ying, H.; Ouyang, P. A new member of the short-chain dehydrogenases/reductases superfamily: purification, characterization and substrate specificity of a recombinant carbonyl reductase from Pichia stipitis (2009), Biores. Technol., 100, 6022-6027.
[Ma 2013] Ma, Y.H.; Lv, D.Q.; Zhou, S.; Lai, D.Y.; Chen, Z.M. Characterization of an aldo-keto reductase from Thermotoga maritima with high thermostability and a broad substrate spectrum (2013), Biotechnol. Lett., 35, 757-762.
[Richter 2011] Richter, N.; Hummel, W. Biochemical characterisation of a NADPH-dependent carbonyl reductase from Neurospora crassa reducing alpha- and beta-keto esters (2011), Enzyme Microb. Technol., 48, 472-479.
[Ni 2011] Ni, Y.; Li, C.X.; Ma, H.M.; Zhang, J.; Xu, J.H. Biocatalytic properties of a recombinant aldo-keto reductase with broad substrate spectrum and excellent stereoselectivity (2011), Appl. Microbiol. Biotechnol., 89, 1111-1118.
[Gao 2013] Gao, C.; Zhang, L.; Xie, Y.; Hu, C.; Zhang, Y.; Li, L.; Wang, Y.; Ma, C.; Xu, P. Production of (3S)-acetoin from diacetyl by using stereoselective NADPH-dependent carbonyl reductase and glucose dehydrogenase (2013), Biores. Technol., 137, 111-115.
[Staab 2011] Staab, C.A.; Hartmanova, T.; El-Hawari, Y.; Ebert, B.; Kisiela, M.; Wsol, V.; Martin, H.J.; Maser, E. Studies on reduction of S-nitrosoglutathione by human carbonyl reductases 1 and 3 (2011), Chem. Biol. Interact., 191, 95-103.
[Hartmanova 2013] Hartmanova, T.; Tambor, V.; Len?o, J.; Staab-Weijnitz, C.A.; Maser, E.; Wsol, V. S-nitrosoglutathione covalently modifies cysteine residues of human carbonyl reductase 1 and affects its activity (2013), Chem. Biol. Interact., 202, 136-145.
[Bleicher 1991] Bleicher, K.; Winter, J. Purification and properties of F420- and NADP(+)-dependent alcohol dehydrogenases of Methanogenium liminatans and Methanobacterium palustre, specific for secondary alcohols (1991), Eur. J. Biochem., 200, 43-51.
[Li 2010] Li, N.; Ni, Y.; Sun, Z. Purification and characterization of carbonyl reductase from Candida krusei SW 2026 involved in enantioselective reduction of ethyl 2-oxo-4-phenylbutyrate (2010), J. Mol. Catal. B, 66, 190-197.
[Li 2013] Li, Z.; Liu, W.; Chen, X.; Jia, S.; Wu, Q.; Zhu, D.; Ma, Y. Highly enantioselective double reduction of phenylglyoxal to (R)-1-phenyl-1,2-ethanediol by one NADPH-dependent yeast carbonyl reductase with a broad substrate profile (2013), Tetrahedron, 69, 3561-3564.
[Molnari 2012] Molnari, J.; Myers, A. Carbonyl reduction of bupropion in human liver (2012), Xenobiotica, 42, 550-561.
[Hou 2015] Hou, H.; Li, R.; Wang, X.; Yuan, Z.; Liu, X.; Chen, Z.; Xu, X. Crystallographic analysis of a novel aldo-keto reductase from Thermotoga maritima in complex with NADP+ (2015), Acta Crystallogr. Sect. F, 71, 847-855.
[Ferguson 2015] Ferguson, D.C.; Cheng, Q.; Blanco, J.G. Characterization of the canine snthracycline-metabolizing enzyme carbonyl reductase 1 (cbr1) and the functional isoform cbr1 V218 (2015), Drug Metab. Dispos., 43, 922-927.
[Fukuda 2016] Fukuda, Y.; Sakuraba, H.; Araki, T.; Ohshima, T.; Yoneda, K. Catalytic properties and crystal structure of thermostable NAD(P)H-dependent carbonyl reductase from the hyperthermophilic archaeon Aeropyrum pernix K1 (2016), Enzyme Microb. Technol., 91, 17-25.
[Fukuda 2015] Fukuda, Y.; Sone, T.; Sakuraba, H.; Araki, T.; Ohshima, T.; Shibata, T.; Yoneda, K. A novel NAD(P)H-dependent carbonyl reductase specifically expressed in the thyroidectomized chicken fatty liver: catalytic properties and crystal structure (2015), FEBS J., 282, 3918-3928.
[Akita 2015] Akita, H.; Watanabe, M.; Suzuki, T.; Nakashima, N.; Hoshino, T. Molecular cloning and characterization of two YGL039w genes encoding broad specificity NADPH-dependent aldehyde reductases from Kluyveromyces marxianus strain DMB1 (2015), FEMS Microbiol. Lett., 362, pii: fnv116.
[Moschini 2015] Moschini, R.; Peroni, E.; Rotondo, R.; Renzone, G.; Melck, D.; Cappiello, M.; Srebot, M.; Napolitano, E.; Motta, A.; Scaloni, A.; Mura, U.; Del-Corso, A. NADP(+)-dependent dehydrogenase activity of carbonyl reductase on glutathionylhydroxynonanal as a new pathway for hydroxynonenal detoxification (2015), Free Radic. Biol. Med., 83, 66-76.
[Luo 2019] Luo, W.; Du, H.; Bonku, E.; Hou, Y.; Li, L.; Wang, X.; Yang, Z. An alkali-tolerant carbonyl reductase from Bacillus subtilis by gene mining identification and application (2019), Catal. Lett., 149, 2973-2983 .
[Karanam 2019] Karanam, V.; Chaudhury, D.; Chadha, A. Understanding (R) specific carbonyl reductase from candida parapsilosis ATCC 7330 [CpCR] Substrate scope, kinetic studies and the role of zinc (2019), Catalysts, 9, 702 .
[Moschini 2017] Moschini, R.; Rotondo, R.; Renzone, G.; Balestri, F.; Cappiello, M.; Scaloni, A.; Mura, U.; Del-Corso, A. Kinetic features of carbonyl reductase 1 acting on glutathionylated aldehydes (2017), Chem. Biol. Interact., 276, 127-132 .
[Ramsden 2018] Ramsden, D.; Smith, D.; Arenas, R.; Frederick, K.; Cerny, M.A. Identification and characterization of a selective human carbonyl reductase 1 substrate (2018), Drug Metab. Dispos., 46, 1434-1440 .
[Breysse 2020] Breysse, D.H.; Boone, R.M.; Long, C.M.; Merrill, M.E.; Schaupp, C.M.; White, C.C.; Kavanagh, T.J.; Schmidt, E.E.; Merrill, G.F. Carbonyl reductase 1 plays a significant role in converting doxorubicin to cardiotoxic doxorubicinol in mouse liver, but the majority of the doxorubicinol-forming activity remains unidentified (2020), Drug Metab. Dispos., 48, 187-197 .
[Aggarwal 2018] Aggarwal, N.; Ananthathamula, R.; Karanam, V.; Doble, M.; Chadha, A. Understanding substrate specificity and enantioselectivity of carbonyl reductase from Candida parapsilosis ATCC 7330 (CpCR) Experimental and modeling studies (2018), Mol. Catal., 460, 40-45 .
[Hu 2020] Hu, D.; Wen, Z.; Li, C.; Hu, B.; Zhang, T.; Li, J.; Wu, M. Characterization of a robust glucose 1-dehydrogenase, SyGDH, and its application in NADPH regeneration for the asymmetric reduction of haloketone by a carbonyl reductase in organic solvent/buffer system (2020), Process Biochem., 89, 55-62 .
[Kandeel 2019] Kandeel, M.; Al-Taher, A.; Al-Nazawi, M.; Ohhashi, K. Substructural dynamics of the phase-I drug metabolizing enzyme, carbonyl reductase 1, in response to various substrate and inhibitor configurations (2019), Trop. J. Pharm. Res., 18, 1635-1641 .